1-menaphthyl sulfate
Rattus norvegicus, Comparative Toxicogenomics Database, MeSH C008348

Interactions in context:
- GSTT2 protein affects the metabolism of 1-menaphthyl sulfate (PMID 2114406)
- GSTT2 protein results in increased metabolism of 1-menaphthyl sulfate (PMID 12054768)
